A lipid-related gene of Homo sapiens (LIPID MAPS Proteome Database).

EC Number: 3.1.4.11
Summary: The protein encoded by this gene catalyzes the formation of inositol 1,4,5-trisphosphate and diacylglycerol from phosphatidylinositol 4,5-bisphosphate. This reaction uses calcium as a cofactor and plays an important role in the intracellular transduction of many extracellular signals in the retina. Multiple transcript variants encoding different isoforms have been found for this gene. [provided by RefSeq, Feb 2010]
Catalytic Activity: 1-phosphatidyl-1D-myo-inositol 4,5- bisphosphate + H(2)O = 1D-myo-inositol 1,4,5-trisphosphate + diacylglycerol.
Cofactor: Name=Ca(2+); Xref=ChEBI
Disease: Auriculocondylar syndrome 2 (ARCND2) [MIM
Function: The production of the second messenger molecules diacylglycerol (DAG) and inositol 1,4,5-trisphosphate (IP3) is mediated by activated phosphatidylinositol-specific phospholipase C enzymes. This form has a role in retina signal transduction.
Similarity: Contains 1 C2 domain. {ECO
Similarity: Contains 1 PI-PLC X-box domain. {ECO
Similarity: Contains 1 PI-PLC Y-box domain. {ECO
Tissue Specificity: Preferentially expressed in the retina.
KEGG pathways: Inflammatory mediator regulation of TRP channels; Oxytocin signaling pathway; Platelet activation; cGMP-PKG signaling pathway
GO function: calcium ion binding (IEA); phosphatidylinositol phospholipase C activity (IEA); phospholipase C activity (TAS); signal transducer activity (IEA)
GO process: inositol phosphate metabolic process (TAS); intracellular signal transduction (IEA); lipid catabolic process (IEA); small molecule metabolic process (TAS)
GO component: cytosol (TAS); dendrite (IEA); nucleus (IEA); postsynaptic density (IEA); smooth endoplasmic reticulum (IEA)
Domains: C2 domain; EF-hand domain pair; PLC-like phosphodiesterase, TIM beta/alpha-barrel domain; Phosphatidylinositol-4, 5-bisphosphate phosphodiesterase beta; Phosphatidylinositol-4, 5-bisphosphate phosphodiesterase beta, conserved site; Phosphoinositide phospholipase C family; Phospholipase C, phosphatidylinositol-specific , X domain; Phospholipase C, phosphatidylinositol-specific, Y domain; Phospholipase C, phosphoinositol-specific, EF-hand-like; Pleckstrin homology-like domain

This is PLCB4, phospholipase C, beta 4 (Homo sapiens).